Participants:
- an all-trans-retinyl ester [all-trans-retinyl ester]: CHEBI:63410; formula C21H29O2R, charge 0; SMILES *C(=O)OC/C=C(C)/C=C/C=C(C)/C=C/C1=C(C)CCCC1(C)C
- H2O [water]: CHEBI:15377; formula H2O, charge 0; SMILES O
- all-trans-retinol: CHEBI:17336; formula C20H30O, charge 0; SMILES CC1=C(/C=C/C(C)=C/C=C/C(C)=C/CO)C(C)(C)CCC1
- a fatty acid [fatty acid anion]: CHEBI:28868; formula CO2R, charge -1; SMILES *C(=O)[O-]
- H(+) [hydron]: CHEBI:15378; formula H, charge 1; SMILES [H+]
Reaction SMILES (left to right): *C(=O)OC/C=C(C)/C=C/C=C(C)/C=C/C1=C(C)CCCC1(C)C.[H]O[H]>>CC1=C(/C=C/C(C)=C/C=C/C(C)=C/CO)C(C)(C)CCC1.*C(=O)[O-].[H+]
Status: approved, chemically balanced.

Enzymes curated in Swiss-Prot (1 proteins, 1 organisms):
- Homo sapiens (Human): PNPLA4, Patatin-like phospholipase domain-containing protein 4 (P41247; physiological direction left-to-right; experimental; PMID:15955102, PMID:17603008)

Literature: PMID:15955102

These participants make up RHEA:38555: an all-trans-retinyl ester + H2O = all-trans-retinol + a fatty acid + H(+)
Gene Ontology function: GO:0106435 carboxylesterase activity
Cross-references: Reactome R-HSA-2404133.3; MetaCyc RXN-12575
Specific form of: a carboxylic ester + H2O = an alcohol + a carboxylate + H(+) (RHEA:21164)
General form of 1 reaction(s):
- all-trans-retinyl hexadecanoate + H2O = all-trans-retinol + hexadecanoate + H(+) (RHEA:13933)
